Participants:
- L-alpha-D-Hep-(1->3)-L-alpha-D-Hep-(1->5)-[alpha-Kdo-(2->4)]-alpha-Kdo-(2->6)-lipid A (E. coli) [(heptosyl)2-(KDO)2-lipid A(6−)]: CHEBI:61507; formula C124H220N2O51P2, charge -6; SMILES CCCCCCCCCCCCCC(=O)O[C@H](CCCCCCCCCCC)CC(=O)O[C@@H]1[C@@H](NC(=O)C[C@@H](CCCCCCCCCCC)OC(=O)CCCCCCCCCCC)[C@H](OC[C@H]2O[C@H](OP(=O)([O-])[O-])[C@H](NC(=O)C[C@H](O)CCCCCCCCCCC)[C@@H](OC(=O)C[C@H](O)CCCCCCCCCCC)[C@@H]2O)O[C@H](CO[C@]2(C(=O)[O-])C[C@@H](O[C@]3(C(=O)[O-])C[C@@H](O)[C@@H](O)[C@@H]([C@H](O)CO)O3)[C@@H](O[C@H]3O[C@H]([C@@H](O)CO)[C@@H](O)[C@H](O[C@H]4O[C@H]([C@@H](O)CO)[C@@H](O)[C@H](O)[C@@H]4O)[C@@H]3O)[C@@H]([C@H](O)CO)O2)[C@H]1OP(=O)([O-])[O-]
- UDP-alpha-D-glucose [UDP-α-D-glucose(2−)]: CHEBI:58885; formula C15H22N2O17P2, charge -2; SMILES O=c1ccn([C@@H]2O[C@H](COP(=O)([O-])OP(=O)([O-])O[C@H]3O[C@H](CO)[C@@H](O)[C@H](O)[C@H]3O)[C@@H](O)[C@H]2O)c(=O)[nH]1
- alpha-D-Glc-(1->3)-L-alpha-D-Hep-(1->3)-L-alpha-D-Hep-(1->5)-[alpha-Kdo-(2->4)]-alpha-Kdo-(2->6)-lipid A [glucosyl-(heptosyl)2-(KDO)2-lipid A(6−)]: CHEBI:61997; formula C130H230N2O56P2, charge -6; SMILES CCCCCCCCCCCCCC(=O)O[C@H](CCCCCCCCCCC)CC(=O)O[C@@H]1[C@@H](NC(=O)C[C@@H](CCCCCCCCCCC)OC(=O)CCCCCCCCCCC)[C@H](OC[C@H]2O[C@H](OP(=O)([O-])[O-])[C@H](NC(=O)C[C@H](O)CCCCCCCCCCC)[C@@H](OC(=O)C[C@H](O)CCCCCCCCCCC)[C@@H]2O)O[C@H](CO[C@]2(C(=O)[O-])C[C@@H](O[C@]3(C(=O)[O-])C[C@@H](O)[C@@H](O)[C@@H]([C@H](O)CO)O3)[C@@H](O[C@H]3O[C@H]([C@@H](O)CO)[C@@H](O)[C@H](O[C@H]4O[C@H]([C@@H](O)CO)[C@@H](O)[C@H](O[C@H]5O[C@H](CO)[C@@H](O)[C@H](O)[C@H]5O)[C@@H]4O)[C@@H]3O)[C@@H]([C@H](O)CO)O2)[C@H]1OP(=O)([O-])[O-]
- UDP [UDP(3−)]: CHEBI:58223; formula C9H11N2O12P2, charge -3; SMILES O=c1ccn([C@@H]2O[C@H](COP(=O)([O-])OP(=O)([O-])[O-])[C@@H](O)[C@H]2O)c(=O)[nH]1
- H(+) [hydron]: CHEBI:15378; formula H, charge 1; SMILES [H+]
Reaction SMILES (left to right): [H][C@]1([C@H](O)CO)O[C@@](O[C@@H]2C[C@](OC[C@H]3O[C@@H](OC[C@H]4O[C@H](OP(=O)([O-])[O-])[C@H](NC(=O)C[C@H](O)CCCCCCCCCCC)[C@@H](OC(=O)C[C@H](O)CCCCCCCCCCC)[C@@H]4O)[C@H](NC(=O)C[C@@H](CCCCCCCCCCC)OC(=O)CCCCCCCCCCC)[C@@H](OC(=O)C[C@@H](CCCCCCCCCCC)OC(=O)CCCCCCCCCCCCC)[C@@H]3OP(=O)([O-])[O-])(C(=O)[O-])O[C@]([H])([C@H](O)CO)[C@@H]2O[C@H]2O[C@H]([C@@H](O)CO)[C@@H](O)[C@H](O[C@H]3O[C@H]([C@@H](O)CO)[C@@H](O)[C@H](O)[C@@H]3O)[C@@H]2O)(C(=O)[O-])C[C@@H](O)[C@H]1O.O=C1C=CN([C@@H]2O[C@H](COP(=O)([O-])OP(=O)([O-])O[C@H]3O[C@H](CO)[C@@H](O)[C@H](O)[C@H]3O)[C@@H](O)[C@H]2O)C(=O)N1>>[H][C@]1([C@H](O)CO)O[C@@](O[C@@H]2C[C@](OC[C@H]3O[C@@H](OC[C@H]4O[C@H](OP(=O)([O-])[O-])[C@H](NC(=O)C[C@H](O)CCCCCCCCCCC)[C@@H](OC(=O)C[C@H](O)CCCCCCCCCCC)[C@@H]4O)[C@H](NC(=O)C[C@@H](CCCCCCCCCCC)OC(=O)CCCCCCCCCCC)[C@@H](OC(=O)C[C@@H](CCCCCCCCCCC)OC(=O)CCCCCCCCCCCCC)[C@@H]3OP(=O)([O-])[O-])(C(=O)[O-])O[C@]([H])([C@H](O)CO)[C@@H]2O[C@H]2O[C@H]([C@@H](O)CO)[C@@H](O)[C@H](O[C@H]3O[C@H]([C@@H](O)CO)[C@@H](O)[C@H](O[C@H]4O[C@H](CO)[C@@H](O)[C@H](O)[C@H]4O)[C@@H]3O)[C@@H]2O)(C(=O)[O-])C[C@@H](O)[C@H]1O.O=C1C=CN([C@@H]2O[C@H](COP(=O)([O-])OP(=O)([O-])[O-])[C@@H](O)[C@H]2O)C(=O)N1.[H+]
Status: approved, chemically balanced.

These participants make up RHEA:29915: L-alpha-D-Hep-(1->3)-L-alpha-D-Hep-(1->5)-[alpha-Kdo-(2->4)]-alpha-Kdo-(2->6)-lipid A (E. coli) + UDP-alpha-D-glucose = alpha-D-Glc-(1->3)-L-alpha-D-Hep-(1->3)-L-alpha-D-Hep-(1->5)-[alpha-Kdo-(2->4)]-alpha-Kdo-(2->6)-lipid A + UDP + H(+)
Cross-references: EcoCyc RXN0-5120; MetaCyc RXN0-5120
